SNORA58 (Homo sapiens): relations recorded in Comparative Toxicogenomics Database

SNORA58 is affected by (+)-catechin [PMID 24763279]; cadmium atom [PMID 24376830]; versicolorin A [PMID 32106047].